Reactions recorded in HMDB (Homo sapiens)

3-(3,7-dimethylocta-2,6-dien-1-yl)-5-hydroxy-8,8-dimethyl-2-(2,3,4-trihydroxyphenyl)-4H,8H-pyrano[3,2-g]chromen-4-one = 6-{4-[3-(3,7-dimethylocta-2,6-dien-1-yl)-5-hydroxy-8,8-dimethyl-4-oxo-4H,8H-pyrano[3,2-g]chromen-2-yl]-2,3-dihydroxyphenoxy}-3,4,5-trihydroxyoxane-2-carboxylic acid
3-(3,7-dimethylocta-2,6-dien-1-yl)-5-hydroxy-8,8-dimethyl-2-(2,3,4-trihydroxyphenyl)-4H,8H-pyrano[3,2-g]chromen-4-one = 6-{6-[3-(3,7-dimethylocta-2,6-dien-1-yl)-5-hydroxy-8,8-dimethyl-4-oxo-4H,8H-pyrano[3,2-g]chromen-2-yl]-2,3-dihydroxyphenoxy}-3,4,5-trihydroxyoxane-2-carboxylic acid
3-(3,7-dimethylocta-2,6-dien-1-yl)-5-hydroxy-8,8-dimethyl-2-(2,3,4-trihydroxyphenyl)-4H,8H-pyrano[3,2-g]chromen-4-one = 6-{[7-(3,7-dimethylocta-2,6-dien-1-yl)-2,2-dimethyl-6-oxo-8-(2,3,4-trihydroxyphenyl)-2H,6H-pyrano[3,2-g]chromen-5-yl]oxy}-3,4,5-trihydroxyoxane-2-carboxylic acid
3-(3,7-dimethylocta-2,6-dien-1-yl)-5-hydroxy-8,8-dimethyl-2-(2,3,4-trihydroxyphenyl)-4H,8H-pyrano[3,2-g]chromen-4-one = {3-[3-(3,7-dimethylocta-2,6-dien-1-yl)-5-hydroxy-8,8-dimethyl-4-oxo-4H,8H-pyrano[3,2-g]chromen-2-yl]-2,6-dihydroxyphenyl}oxidanesulfonic acid
2-(2,4-dihydroxyphenyl)-5-hydroxy-8,8-dimethyl-3-{[3-methyl-3-(4-methylpent-3-en-1-yl)oxiran-2-yl]methyl}-4H,8H-pyrano[3,2-g]chromen-4-one = 3,4,5-trihydroxy-6-[3-hydroxy-4-(5-hydroxy-8,8-dimethyl-3-{[3-methyl-3-(4-methylpent-3-en-1-yl)oxiran-2-yl]methyl}-4-oxo-4H,8H-pyrano[3,2-g]chromen-2-yl)phenoxy]oxane-2-carboxylic acid
2-(2,4-dihydroxyphenyl)-5-hydroxy-8,8-dimethyl-3-{[3-methyl-3-(4-methylpent-3-en-1-yl)oxiran-2-yl]methyl}-4H,8H-pyrano[3,2-g]chromen-4-one = 3,4,5-trihydroxy-6-[5-hydroxy-2-(5-hydroxy-8,8-dimethyl-3-{[3-methyl-3-(4-methylpent-3-en-1-yl)oxiran-2-yl]methyl}-4-oxo-4H,8H-pyrano[3,2-g]chromen-2-yl)phenoxy]oxane-2-carboxylic acid
2-(2,4-dihydroxyphenyl)-5-hydroxy-8,8-dimethyl-3-{[3-methyl-3-(4-methylpent-3-en-1-yl)oxiran-2-yl]methyl}-4H,8H-pyrano[3,2-g]chromen-4-one = 6-{[8-(2,4-dihydroxyphenyl)-2,2-dimethyl-7-{[3-methyl-3-(4-methylpent-3-en-1-yl)oxiran-2-yl]methyl}-6-oxo-2H,6H-pyrano[3,2-g]chromen-5-yl]oxy}-3,4,5-trihydroxyoxane-2-carboxylic acid
2-(2,4-dihydroxyphenyl)-5-hydroxy-8,8-dimethyl-3-{[3-methyl-3-(4-methylpent-3-en-1-yl)oxiran-2-yl]methyl}-4H,8H-pyrano[3,2-g]chromen-4-one = 2-amino-4-({1-[(carboxymethyl)-C-hydroxycarbonimidoyl]-2-({1-[2-(2,4-dihydroxyphenyl)-5-hydroxy-8,8-dimethyl-4-oxo-4H,8H-pyrano[3,2-g]chromen-3-yl]-3-hydroxy-3,7-dimethyloct-6-en-2-yl}sulfanyl)ethyl}-C-hydroxycarbonimidoyl)butanoic acid
2-(2,4-dihydroxyphenyl)-5-hydroxy-8,8-dimethyl-3-{[3-methyl-3-(4-methylpent-3-en-1-yl)oxiran-2-yl]methyl}-4H,8H-pyrano[3,2-g]chromen-4-one = 2-amino-4-({1-[(carboxymethyl)-C-hydroxycarbonimidoyl]-2-({1-[2-(2,4-dihydroxyphenyl)-5-hydroxy-8,8-dimethyl-4-oxo-4H,8H-pyrano[3,2-g]chromen-3-yl]-2-hydroxy-3,7-dimethyloct-6-en-3-yl}sulfanyl)ethyl}-C-hydroxycarbonimidoyl)butanoic acid
2-(2,4-dihydroxyphenyl)-3-[5-(3,3-dimethyloxiran-2-yl)-3-methylpent-2-en-1-yl]-5-hydroxy-8,8-dimethyl-4H,8H-pyrano[3,2-g]chromen-4-one = 6-(4-{3-[5-(3,3-dimethyloxiran-2-yl)-3-methylpent-2-en-1-yl]-5-hydroxy-8,8-dimethyl-4-oxo-4H,8H-pyrano[3,2-g]chromen-2-yl}-3-hydroxyphenoxy)-3,4,5-trihydroxyoxane-2-carboxylic acid
2-(2,4-dihydroxyphenyl)-3-[5-(3,3-dimethyloxiran-2-yl)-3-methylpent-2-en-1-yl]-5-hydroxy-8,8-dimethyl-4H,8H-pyrano[3,2-g]chromen-4-one = 6-(2-{3-[5-(3,3-dimethyloxiran-2-yl)-3-methylpent-2-en-1-yl]-5-hydroxy-8,8-dimethyl-4-oxo-4H,8H-pyrano[3,2-g]chromen-2-yl}-5-hydroxyphenoxy)-3,4,5-trihydroxyoxane-2-carboxylic acid
2-(2,4-dihydroxyphenyl)-3-[5-(3,3-dimethyloxiran-2-yl)-3-methylpent-2-en-1-yl]-5-hydroxy-8,8-dimethyl-4H,8H-pyrano[3,2-g]chromen-4-one = 6-{[8-(2,4-dihydroxyphenyl)-7-[5-(3,3-dimethyloxiran-2-yl)-3-methylpent-2-en-1-yl]-2,2-dimethyl-6-oxo-2H,6H-pyrano[3,2-g]chromen-5-yl]oxy}-3,4,5-trihydroxyoxane-2-carboxylic acid
2-(2,4-dihydroxyphenyl)-3-[5-(3,3-dimethyloxiran-2-yl)-3-methylpent-2-en-1-yl]-5-hydroxy-8,8-dimethyl-4H,8H-pyrano[3,2-g]chromen-4-one = 2-amino-4-({1-[(carboxymethyl)-C-hydroxycarbonimidoyl]-2-({8-[2-(2,4-dihydroxyphenyl)-5-hydroxy-8,8-dimethyl-4-oxo-4H,8H-pyrano[3,2-g]chromen-3-yl]-2-hydroxy-2,6-dimethyloct-6-en-3-yl}sulfanyl)ethyl}-C-hydroxycarbonimidoyl)butanoic acid
2-(2,4-dihydroxyphenyl)-3-[5-(3,3-dimethyloxiran-2-yl)-3-methylpent-2-en-1-yl]-5-hydroxy-8,8-dimethyl-4H,8H-pyrano[3,2-g]chromen-4-one = 2-amino-4-({1-[(carboxymethyl)-C-hydroxycarbonimidoyl]-2-({8-[2-(2,4-dihydroxyphenyl)-5-hydroxy-8,8-dimethyl-4-oxo-4H,8H-pyrano[3,2-g]chromen-3-yl]-3-hydroxy-2,6-dimethyloct-6-en-2-yl}sulfanyl)ethyl}-C-hydroxycarbonimidoyl)butanoic acid
5-(2,4-dihydroxyphenyl)-6-(3,7-dimethylocta-2,6-dien-1-yl)-9-hydroxy-14,14-dimethyl-4,12,15-trioxatetracyclo[8.5.0.0³,⁸.0¹¹,¹³]pentadeca-1(10),2,5,8-tetraen-7-one = 6-{4-[6-(3,7-dimethylocta-2,6-dien-1-yl)-9-hydroxy-14,14-dimethyl-7-oxo-4,12,15-trioxatetracyclo[8.5.0.0³,⁸.0¹¹,¹³]pentadeca-1(10),2,5,8-tetraen-5-yl]-3-hydroxyphenoxy}-3,4,5-trihydroxyoxane-2-carboxylic acid
5-(2,4-dihydroxyphenyl)-6-(3,7-dimethylocta-2,6-dien-1-yl)-9-hydroxy-14,14-dimethyl-4,12,15-trioxatetracyclo[8.5.0.0³,⁸.0¹¹,¹³]pentadeca-1(10),2,5,8-tetraen-7-one = 6-{2-[6-(3,7-dimethylocta-2,6-dien-1-yl)-9-hydroxy-14,14-dimethyl-7-oxo-4,12,15-trioxatetracyclo[8.5.0.0³,⁸.0¹¹,¹³]pentadeca-1(10),2,5,8-tetraen-5-yl]-5-hydroxyphenoxy}-3,4,5-trihydroxyoxane-2-carboxylic acid
5-(2,4-dihydroxyphenyl)-6-(3,7-dimethylocta-2,6-dien-1-yl)-9-hydroxy-14,14-dimethyl-4,12,15-trioxatetracyclo[8.5.0.0³,⁸.0¹¹,¹³]pentadeca-1(10),2,5,8-tetraen-7-one = 6-{[5-(2,4-dihydroxyphenyl)-6-(3,7-dimethylocta-2,6-dien-1-yl)-14,14-dimethyl-7-oxo-4,12,15-trioxatetracyclo[8.5.0.0³,⁸.0¹¹,¹³]pentadeca-1(10),2,5,8-tetraen-9-yl]oxy}-3,4,5-trihydroxyoxane-2-carboxylic acid
5-(2,4-dihydroxyphenyl)-6-(3,7-dimethylocta-2,6-dien-1-yl)-9-hydroxy-14,14-dimethyl-4,12,15-trioxatetracyclo[8.5.0.0³,⁸.0¹¹,¹³]pentadeca-1(10),2,5,8-tetraen-7-one = 2-amino-4-({1-[(carboxymethyl)-C-hydroxycarbonimidoyl]-2-{[8-(2,4-dihydroxyphenyl)-7-(3,7-dimethylocta-2,6-dien-1-yl)-4,5-dihydroxy-2,2-dimethyl-6-oxo-2H,3H,4H,6H-pyrano[3,2-g]chromen-3-yl]sulfanyl}ethyl}-C-hydroxycarbonimidoyl)butanoic acid
5-(2,4-dihydroxyphenyl)-6-(3,7-dimethylocta-2,6-dien-1-yl)-9-hydroxy-14,14-dimethyl-4,12,15-trioxatetracyclo[8.5.0.0³,⁸.0¹¹,¹³]pentadeca-1(10),2,5,8-tetraen-7-one = 2-amino-4-({1-[(carboxymethyl)-C-hydroxycarbonimidoyl]-2-{[8-(2,4-dihydroxyphenyl)-7-(3,7-dimethylocta-2,6-dien-1-yl)-3,5-dihydroxy-2,2-dimethyl-6-oxo-2H,3H,4H,6H-pyrano[3,2-g]chromen-4-yl]sulfanyl}ethyl}-C-hydroxycarbonimidoyl)butanoic acid
Castanin = (10-{2,3,4,7,8,9,19-heptahydroxy-12,17-dioxo-13,16-dioxatetracyclo[13.3.1.0⁵,¹⁸.0⁶,¹¹]nonadeca-1,3,5(18),6,8,10-hexaen-14-yl}-3,4,5,16,17,18-hexahydroxy-8,14-dioxo-9,13-dioxatricyclo[13.3.1.0²,⁷]nonadeca-1(19),2,4,6,15,17-hexaen-11-yl)oxidanesulfonic acid
Castanin = (14-{3,4,5,11,16,17,18-heptahydroxy-8,14-dioxo-9,13-dioxatricyclo[13.3.1.0²,⁷]nonadeca-1(19),2,4,6,15,17-hexaen-10-yl}-2,3,4,7,8,9-hexahydroxy-12,17-dioxo-13,16-dioxatetracyclo[13.3.1.0⁵,¹⁸.0⁶,¹¹]nonadeca-1,3,5(18),6,8,10-hexaen-19-yl)oxidanesulfonic acid
Castacrenin C = 3,4,5-trihydroxy-6-({7,13,14-trihydroxy-3,10-dioxo-5-[5,6,7-trihydroxy-1-oxo-3-(1,2,3,4-tetrahydroxybutyl)-1H-isochromen-8-yl]-2,9-dioxatetracyclo[6.6.2.0⁴,¹⁶.0¹¹,¹⁵]hexadeca-1(15),4(16),5,7,11,13-hexaen-6-yl}oxy)oxane-2-carboxylic acid
Castacrenin C = 3,4,5-trihydroxy-6-({6,13,14-trihydroxy-3,10-dioxo-5-[5,6,7-trihydroxy-1-oxo-3-(1,2,3,4-tetrahydroxybutyl)-1H-isochromen-8-yl]-2,9-dioxatetracyclo[6.6.2.0⁴,¹⁶.0¹¹,¹⁵]hexadeca-1(15),4,6,8(16),11,13-hexaen-7-yl}oxy)oxane-2-carboxylic acid
Castacrenin C = 3,4,5-trihydroxy-6-({6,13,14-trihydroxy-3,10-dioxo-12-[5,6,7-trihydroxy-1-oxo-3-(1,2,3,4-tetrahydroxybutyl)-1H-isochromen-8-yl]-2,9-dioxatetracyclo[6.6.2.0⁴,¹⁶.0¹¹,¹⁵]hexadeca-1(15),4,6,8(16),11,13-hexaen-7-yl}oxy)oxane-2-carboxylic acid
Castacrenin C = 3,4,5-trihydroxy-6-({7,13,14-trihydroxy-3,10-dioxo-12-[5,6,7-trihydroxy-1-oxo-3-(1,2,3,4-tetrahydroxybutyl)-1H-isochromen-8-yl]-2,9-dioxatetracyclo[6.6.2.0⁴,¹⁶.0¹¹,¹⁵]hexadeca-1(15),4,6,8(16),11,13-hexaen-6-yl}oxy)oxane-2-carboxylic acid
Castacrenin C = 6-[(6,7-dihydroxy-1-oxo-8-{6,7,13,14-tetrahydroxy-3,10-dioxo-2,9-dioxatetracyclo[6.6.2.0⁴,¹⁶.0¹¹,¹⁵]hexadeca-1(15),4,6,8(16),11,13-hexaen-5-yl}-3-(1,2,3,4-tetrahydroxybutyl)-1H-isochromen-5-yl)oxy]-3,4,5-trihydroxyoxane-2-carboxylic acid
Castacrenin C = 6-[(5,7-dihydroxy-1-oxo-8-{6,7,13,14-tetrahydroxy-3,10-dioxo-2,9-dioxatetracyclo[6.6.2.0⁴,¹⁶.0¹¹,¹⁵]hexadeca-1(15),4,6,8(16),11,13-hexaen-5-yl}-3-(1,2,3,4-tetrahydroxybutyl)-1H-isochromen-6-yl)oxy]-3,4,5-trihydroxyoxane-2-carboxylic acid
Castacrenin C = 6-[(5,6-dihydroxy-1-oxo-8-{6,7,13,14-tetrahydroxy-3,10-dioxo-2,9-dioxatetracyclo[6.6.2.0⁴,¹⁶.0¹¹,¹⁵]hexadeca-1(15),4,6,8(16),11,13-hexaen-5-yl}-3-(1,2,3,4-tetrahydroxybutyl)-1H-isochromen-7-yl)oxy]-3,4,5-trihydroxyoxane-2-carboxylic acid
3,4,8,9,10-pentahydroxy-6-oxo-2-[5,6,7-trihydroxy-1-oxo-3-(1,2,3,4-tetrahydroxybutyl)-1H-isochromen-8-yl]-6H-benzo[c]chromene-1-carboxylic acid = 2-{[hydroxy({3,4,8,9,10-pentahydroxy-6-oxo-2-[5,6,7-trihydroxy-1-oxo-3-(1,2,3,4-tetrahydroxybutyl)-1H-isochromen-8-yl]-6H-benzo[c]chromen-1-yl})methylidene]amino}acetic acid
3,4,8,9,10-pentahydroxy-6-oxo-2-[5,6,7-trihydroxy-1-oxo-3-(1,2,3,4-tetrahydroxybutyl)-1H-isochromen-8-yl]-6H-benzo[c]chromene-1-carboxylic acid = 6-({1-carboxy-3,4,8,9-tetrahydroxy-6-oxo-2-[5,6,7-trihydroxy-1-oxo-3-(1,2,3,4-tetrahydroxybutyl)-1H-isochromen-8-yl]-6H-benzo[c]chromen-10-yl}oxy)-3,4,5-trihydroxyoxane-2-carboxylic acid
3,4,8,9,10-pentahydroxy-6-oxo-2-[5,6,7-trihydroxy-1-oxo-3-(1,2,3,4-tetrahydroxybutyl)-1H-isochromen-8-yl]-6H-benzo[c]chromene-1-carboxylic acid = 6-({1-carboxy-4,8,9,10-tetrahydroxy-6-oxo-2-[5,6,7-trihydroxy-1-oxo-3-(1,2,3,4-tetrahydroxybutyl)-1H-isochromen-8-yl]-6H-benzo[c]chromen-3-yl}oxy)-3,4,5-trihydroxyoxane-2-carboxylic acid
3,4,8,9,10-pentahydroxy-6-oxo-2-[5,6,7-trihydroxy-1-oxo-3-(1,2,3,4-tetrahydroxybutyl)-1H-isochromen-8-yl]-6H-benzo[c]chromene-1-carboxylic acid = 6-({1-carboxy-3,8,9,10-tetrahydroxy-6-oxo-2-[5,6,7-trihydroxy-1-oxo-3-(1,2,3,4-tetrahydroxybutyl)-1H-isochromen-8-yl]-6H-benzo[c]chromen-4-yl}oxy)-3,4,5-trihydroxyoxane-2-carboxylic acid
3,4,8,9,10-pentahydroxy-6-oxo-2-[5,6,7-trihydroxy-1-oxo-3-(1,2,3,4-tetrahydroxybutyl)-1H-isochromen-8-yl]-6H-benzo[c]chromene-1-carboxylic acid = 6-({1-carboxy-3,4,8,10-tetrahydroxy-6-oxo-2-[5,6,7-trihydroxy-1-oxo-3-(1,2,3,4-tetrahydroxybutyl)-1H-isochromen-8-yl]-6H-benzo[c]chromen-9-yl}oxy)-3,4,5-trihydroxyoxane-2-carboxylic acid
3,4,8,9,10-pentahydroxy-6-oxo-2-[5,6,7-trihydroxy-1-oxo-3-(1,2,3,4-tetrahydroxybutyl)-1H-isochromen-8-yl]-6H-benzo[c]chromene-1-carboxylic acid = 6-({1-carboxy-3,4,9,10-tetrahydroxy-6-oxo-2-[5,6,7-trihydroxy-1-oxo-3-(1,2,3,4-tetrahydroxybutyl)-1H-isochromen-8-yl]-6H-benzo[c]chromen-8-yl}oxy)-3,4,5-trihydroxyoxane-2-carboxylic acid
3,4,8,9,10-pentahydroxy-6-oxo-2-[5,6,7-trihydroxy-1-oxo-3-(1,2,3,4-tetrahydroxybutyl)-1H-isochromen-8-yl]-6H-benzo[c]chromene-1-carboxylic acid = 6-[(8-{1-carboxy-3,4,8,9,10-pentahydroxy-6-oxo-6H-benzo[c]chromen-2-yl}-6,7-dihydroxy-1-oxo-3-(1,2,3,4-tetrahydroxybutyl)-1H-isochromen-5-yl)oxy]-3,4,5-trihydroxyoxane-2-carboxylic acid
3,4,8,9,10-pentahydroxy-6-oxo-2-[5,6,7-trihydroxy-1-oxo-3-(1,2,3,4-tetrahydroxybutyl)-1H-isochromen-8-yl]-6H-benzo[c]chromene-1-carboxylic acid = 6-[(8-{1-carboxy-3,4,8,9,10-pentahydroxy-6-oxo-6H-benzo[c]chromen-2-yl}-5,7-dihydroxy-1-oxo-3-(1,2,3,4-tetrahydroxybutyl)-1H-isochromen-6-yl)oxy]-3,4,5-trihydroxyoxane-2-carboxylic acid
3,4,8,9,10-pentahydroxy-6-oxo-2-[5,6,7-trihydroxy-1-oxo-3-(1,2,3,4-tetrahydroxybutyl)-1H-isochromen-8-yl]-6H-benzo[c]chromene-1-carboxylic acid = 6-[(8-{1-carboxy-3,4,8,9,10-pentahydroxy-6-oxo-6H-benzo[c]chromen-2-yl}-5,6-dihydroxy-1-oxo-3-(1,2,3,4-tetrahydroxybutyl)-1H-isochromen-7-yl)oxy]-3,4,5-trihydroxyoxane-2-carboxylic acid
3,4,8,9,10-pentahydroxy-6-oxo-2-[5,6,7-trihydroxy-1-oxo-3-(1,2,3,4-tetrahydroxybutyl)-1H-isochromen-8-yl]-6H-benzo[c]chromene-1-carboxylic acid = 3,4,5-trihydroxy-6-{3,4,8,9,10-pentahydroxy-6-oxo-2-[5,6,7-trihydroxy-1-oxo-3-(1,2,3,4-tetrahydroxybutyl)-1H-isochromen-8-yl]-6H-benzo[c]chromene-1-carbonyloxy}oxane-2-carboxylic acid
3,4,8,9,10-pentahydroxy-6-oxo-2-[5,6,7-trihydroxy-1-oxo-3-(1,2,3,4-tetrahydroxybutyl)-1H-isochromen-8-yl]-6H-benzo[c]chromene-1-carboxylic acid = 3,4,8,9,10-pentahydroxy-6-oxo-2-{5,6,7-trihydroxy-1-oxo-3-[1,2,3-trihydroxy-4-(sulfooxy)butyl]-1H-isochromen-8-yl}-6H-benzo[c]chromene-1-carboxylic acid
3,4,8,9,10-pentahydroxy-6-oxo-2-[5,6,7-trihydroxy-1-oxo-3-(1,2,3,4-tetrahydroxybutyl)-1H-isochromen-8-yl]-6H-benzo[c]chromene-1-carboxylic acid = 3,4,8,9,10-pentahydroxy-6-oxo-2-{5,6,7-trihydroxy-1-oxo-3-[2,3,4-trihydroxy-1-(sulfooxy)butyl]-1H-isochromen-8-yl}-6H-benzo[c]chromene-1-carboxylic acid
3,4,8,9,10-pentahydroxy-6-oxo-2-[5,6,7-trihydroxy-1-oxo-3-(1,2,3,4-tetrahydroxybutyl)-1H-isochromen-8-yl]-6H-benzo[c]chromene-1-carboxylic acid = 3,4,8,9,10-pentahydroxy-6-oxo-2-{5,6,7-trihydroxy-1-oxo-3-[1,3,4-trihydroxy-2-(sulfooxy)butyl]-1H-isochromen-8-yl}-6H-benzo[c]chromene-1-carboxylic acid
3,4,8,9,10-pentahydroxy-6-oxo-2-[5,6,7-trihydroxy-1-oxo-3-(1,2,3,4-tetrahydroxybutyl)-1H-isochromen-8-yl]-6H-benzo[c]chromene-1-carboxylic acid = 3,4,8,9,10-pentahydroxy-6-oxo-2-{5,6,7-trihydroxy-1-oxo-3-[1,2,4-trihydroxy-3-(sulfooxy)butyl]-1H-isochromen-8-yl}-6H-benzo[c]chromene-1-carboxylic acid
10-butanoyl-5,7-dihydroxy-4-(2-hydroxypropyl)-8,8-dimethyl-2H,6H,7H,8H-pyrano[3,2-g]chromen-2-one = 6-{[10-butanoyl-3-hydroxy-6-(2-hydroxypropyl)-2,2-dimethyl-8-oxo-2H,3H,4H,8H-pyrano[3,2-g]chromen-5-yl]oxy}-3,4,5-trihydroxyoxane-2-carboxylic acid
5,7-dihydroxy-10-(3-hydroxybutanoyl)-8,8-dimethyl-4-propyl-2H,6H,7H,8H-pyrano[3,2-g]chromen-2-one = 3,4,5-trihydroxy-6-{[3-hydroxy-10-(3-hydroxybutanoyl)-2,2-dimethyl-8-oxo-6-propyl-2H,3H,4H,8H-pyrano[3,2-g]chromen-5-yl]oxy}oxane-2-carboxylic acid
10-butanoyl-5,7-dihydroxy-4-(3-hydroxypropyl)-8,8-dimethyl-2H,6H,7H,8H-pyrano[3,2-g]chromen-2-one = 6-{[10-butanoyl-3-hydroxy-6-(3-hydroxypropyl)-2,2-dimethyl-8-oxo-2H,3H,4H,8H-pyrano[3,2-g]chromen-5-yl]oxy}-3,4,5-trihydroxyoxane-2-carboxylic acid
5,7-dihydroxy-10-(4-hydroxybutanoyl)-8,8-dimethyl-4-propyl-2H,6H,7H,8H-pyrano[3,2-g]chromen-2-one = 3,4,5-trihydroxy-6-{[3-hydroxy-10-(4-hydroxybutanoyl)-2,2-dimethyl-8-oxo-6-propyl-2H,3H,4H,8H-pyrano[3,2-g]chromen-5-yl]oxy}oxane-2-carboxylic acid
10-butanoyl-5,7-dihydroxy-8,8-dimethyl-4-(prop-2-en-1-yl)-2H,6H,7H,8H-pyrano[3,2-g]chromen-2-one = 6-{[10-butanoyl-3-hydroxy-2,2-dimethyl-8-oxo-6-(prop-2-en-1-yl)-2H,3H,4H,8H-pyrano[3,2-g]chromen-5-yl]oxy}-3,4,5-trihydroxyoxane-2-carboxylic acid
10-(but-3-enoyl)-5,7-dihydroxy-8,8-dimethyl-4-propyl-2H,6H,7H,8H-pyrano[3,2-g]chromen-2-one = 6-{[10-(but-3-enoyl)-3-hydroxy-2,2-dimethyl-8-oxo-6-propyl-2H,3H,4H,8H-pyrano[3,2-g]chromen-5-yl]oxy}-3,4,5-trihydroxyoxane-2-carboxylic acid
10-(but-3-enoyl)-5,7-dihydroxy-8,8-dimethyl-4-propyl-2H,6H,7H,8H-pyrano[3,2-g]chromen-2-one = 2-amino-4-({1-[(carboxymethyl)-C-hydroxycarbonimidoyl]-2-[(4-{3,5-dihydroxy-2,2-dimethyl-8-oxo-6-propyl-2H,3H,4H,8H-pyrano[3,2-g]chromen-10-yl}-4-oxobutyl)sulfanyl]ethyl}-C-hydroxycarbonimidoyl)butanoic acid
8,9-Dihydro-5-hydroxy-8-(1-hydroxy-1-methylethyl)-6-(1-oxobutyl)-4-propyl-2H-furo[2,3-h]-1-benzopyran-2-one = 6-{[6-butanoyl-8-(2-hydroxypropan-2-yl)-2-oxo-4-propyl-2H,8H,9H-furo[2,3-h]chromen-5-yl]oxy}-3,4,5-trihydroxyoxane-2-carboxylic acid
2-[6-(1-hydroxy-2-methylbut-3-en-2-yl)-7-oxo-2H,3H,7H-furo[3,2-g]chromen-2-yl]propan-2-yl acetate = 6-[(2-{2-[2-(acetyloxy)propan-2-yl]-7-oxo-2H,3H,7H-furo[3,2-g]chromen-6-yl}-2-methylbut-3-en-1-yl)oxy]-3,4,5-trihydroxyoxane-2-carboxylic acid
1-hydroxy-2-[6-(2-methylbut-3-en-2-yl)-7-oxo-2H,3H,7H-furo[3,2-g]chromen-2-yl]propan-2-yl acetate = 6-[2-(acetyloxy)-2-[6-(2-methylbut-3-en-2-yl)-7-oxo-2H,3H,7H-furo[3,2-g]chromen-2-yl]propoxy]-3,4,5-trihydroxyoxane-2-carboxylic acid
2-[6-(2-methylbut-3-en-2-yl)-7-oxo-2H,3H,7H-furo[3,2-g]chromen-2-yl]propan-2-yl 2-hydroxyacetate = 3,4,5-trihydroxy-6-[2-({2-[6-(2-methylbut-3-en-2-yl)-7-oxo-2H,3H,7H-furo[3,2-g]chromen-2-yl]propan-2-yl}oxy)-2-oxoethoxy]oxane-2-carboxylic acid
2-[3-hydroxy-6-(2-methylbut-3-en-2-yl)-7-oxo-2H,3H,7H-furo[3,2-g]chromen-2-yl]propan-2-yl acetate = 6-({2-[2-(acetyloxy)propan-2-yl]-6-(2-methylbut-3-en-2-yl)-7-oxo-2H,3H,7H-furo[3,2-g]chromen-3-yl}oxy)-3,4,5-trihydroxyoxane-2-carboxylic acid
2-{6-[2-(oxiran-2-yl)propan-2-yl]-7-oxo-2H,3H,7H-furo[3,2-g]chromen-2-yl}propan-2-yl acetate = 4-({2-[(3-{2-[2-(acetyloxy)propan-2-yl]-7-oxo-2H,3H,7H-furo[3,2-g]chromen-6-yl}-1-hydroxy-3-methylbutan-2-yl)sulfanyl]-1-[(carboxymethyl)-C-hydroxycarbonimidoyl]ethyl}-C-hydroxycarbonimidoyl)-2-aminobutanoic acid
6-(1-hydroxy-2-methylbut-3-en-2-yl)-2-(2-hydroxypropan-2-yl)-2H,3H,7H-furo[3,2-g]chromen-7-one = 3,4,5-trihydroxy-6-({2-[2-(2-hydroxypropan-2-yl)-7-oxo-2H,3H,7H-furo[3,2-g]chromen-6-yl]-2-methylbut-3-en-1-yl}oxy)oxane-2-carboxylic acid
6-(1-hydroxy-2-methylbut-3-en-2-yl)-2-(2-hydroxypropan-2-yl)-2H,3H,7H-furo[3,2-g]chromen-7-one = 3,4,5-trihydroxy-6-({2-[6-(1-hydroxy-2-methylbut-3-en-2-yl)-7-oxo-2H,3H,7H-furo[3,2-g]chromen-2-yl]propan-2-yl}oxy)oxane-2-carboxylic acid
3-hydroxy-2-(2-hydroxypropan-2-yl)-6-(2-methylbut-3-en-2-yl)-2H,3H,7H-furo[3,2-g]chromen-7-one = 3,4,5-trihydroxy-6-{[2-(2-hydroxypropan-2-yl)-6-(2-methylbut-3-en-2-yl)-7-oxo-2H,3H,7H-furo[3,2-g]chromen-3-yl]oxy}oxane-2-carboxylic acid
3-hydroxy-2-(2-hydroxypropan-2-yl)-6-(2-methylbut-3-en-2-yl)-2H,3H,7H-furo[3,2-g]chromen-7-one = 3,4,5-trihydroxy-6-({2-[3-hydroxy-6-(2-methylbut-3-en-2-yl)-7-oxo-2H,3H,7H-furo[3,2-g]chromen-2-yl]propan-2-yl}oxy)oxane-2-carboxylic acid
2-(2-hydroxypropan-2-yl)-6-[2-(oxiran-2-yl)propan-2-yl]-2H,3H,7H-furo[3,2-g]chromen-7-one = 2-amino-4-({1-[(carboxymethyl)-C-hydroxycarbonimidoyl]-2-({1-hydroxy-3-[2-(2-hydroxypropan-2-yl)-7-oxo-2H,3H,7H-furo[3,2-g]chromen-6-yl]-3-methylbutan-2-yl}sulfanyl)ethyl}-C-hydroxycarbonimidoyl)butanoic acid